# DCTN4
Organism: Homo sapiens
Identifier: Q9UJW0
Protein name: Dynactin subunit 4

Regulation collected from pathway and interaction resources:
ANK2 (Ankyrin-2) activates DCTN4 [SIGNOR; PMID 19109891]
AR (Androgen receptor) regulates transcription of DCTN4 [HTRIdb; PMID 20610535]
E2F4 (Transcription factor E2F4) regulates transcription of DCTN4 [HTRIdb; PMID 17531812]
E2F6 (Transcription factor E2F6) induces transcription of DCTN4 [HTRI, HTRIdb, DoRothEA confidence D; PMID 12909625]
hsa-miR-126* targets the mRNA of DCTN4 [miRTarBase; PMID 33116576]
Binding partners, no direction known: ACTR1A [BioGRID, HINT, HPRD; PMID 10671518, 33961781, 10074429]; ATP7B [HPRD, Lit-BM-17; PMID 16554302]; GOLGA2 [HINT, IntAct; PMID 26871637, 21516116, 25416956]

Intercellular roles and location: intracellular